Reaction: Epimerized Alginate Dimer (MNXM11495) = Alginate (MNXM90943)
Not balanced or not checked.

The same reaction in each source database:
- ModelSEED: Alginate = Epimerized Alginate Dimer

Names: alginate-c5-mannuronan-epimerase; ALGNE

Source identifiers: ModelSEED rxn13807
MetaNetX MNXR137733
